Organism: Mus musculus
Source: UbiBrowser, known E3 ligase substrates

Substrates (4):
- Rnf41 (ring finger protein 41): PMID 22199232
- Erbb3 (erb-b2 receptor tyrosine kinase 3): PMID 22199232
- Cebpa (CCAAT/enhancer binding protein alpha): PMID 32351331
- Clec9a (C-type lectin domain family 9, member a): PMID 33264090

E3 family: RING
E3 ubiquitin ligase: Rnf41 (ring finger protein 41)
